Pathway: L-leucine biosynthesis
Organism: Dictyoglomus turgidum (strain DSM 6724 / Z-1310)

Class: Amino-acid biosynthesis

Sub-pathway: L-leucine from 3-methyl-2-oxobutanoate
Step 1 of 4: 2-isopropylmalate synthase, gene leuA (Dtur_1190), UniProt B8E2W9, EC 2.3.3.13
  3-methyl-2-oxobutanoate + acetyl-CoA + H2O = (2S)-2-isopropylmalate + CoA + H(+) [RHEA:21524]
  Cofactors: Mn(2+)
  Location: Cytoplasm
  Evidence for the pathway: by sequence model
